# SCO1678 regulon

Organism: Streptomyces coelicolor A3(2)
Source: Abasy Atlas

Activated targets (1):
- SCO1678: strong evidence

Repressed targets (3):
- SCO1679: strong evidence
- SCO1681: weak evidence
- SCO1680: weak evidence
